Type: protein
Organism: Homo sapiens

Curated causal relations that act on it:
- Ub:E2 (complex: E2 conjugating enzyme, Ubiquitin) up-regulates the activity of [this protein] by ubiquitination.
  Evidence (PMID 34199813; Homo sapiens): The ubiquitination process is mediated sequentially by three classes of enzymes consisting of a Ub-activating enzyme E1, a Ub-conjugating enzyme E2, and a Ub ligase E3. Ub is first activated by E1 in an adenosine 5′-triphosphate (ATP)-dependent manner t

Regulated entity: TRIM55
Identifier: Q9BYV6
Protein name: Tripartite motif-containing protein 55